Krt18: innate immunity interactions
Curated in InnateDB. Organism: Mus musculus.

Eed interacts with Krt18 (physical association). coimmunoprecipitation, stem cell, embryo, PMID 24457600; affinity chromatography technology, PMID 24457600